Relations of Homo sapiens LNCRNA-ATB in Comparative Toxicogenomics Database, through Pathway Commons
Gene-to-gene relations here were derived automatically, often by joining two papers through a shared chemical. They need not mean that one gene acts on the other.

LNCRNA-ATB has its expression controlled by TGFB1 [PMID 29113749].